# LexA regulon

Organism: Jonesia denitrificans DSM 20603
Source: RegPrecise 3
Regulator type: Transcription factor
Regulation mode: repressor
Size: 8 genes in 4 operons
Method: comparative genomics reconstruction; positions are relative to the first gene's start codon

Regulated operons:
- recA-recX. Site: TCGAACATGTGTTCGG at -208 (score 5.7). Genes: recA (Jden_1041): Recombinase A; recX (Jden_1042): Regulatory protein RecX.
- imuA-imuB-dnaE2. Site: TCGAACACACGTTCGA at -76 (score 5.7). Genes: imuA (Jden_1185): Predicted RecA/RadA recombinase; imuB (Jden_1186): DNA polymerase-like protein PA0670; dnaE2 (Jden_1187): DNA polymerase III alpha subunit (EC 2.7.7.7).
- lexA. Sites: TCGAACATACGTTCGT at -251 (score 5.2); TCGAACAGGTGTTTGA at -182 (score 5.4). Genes: lexA (Jden_1054): SOS-response repressor and protease LexA (EC 3.4.21.88).
- uvrA-uvrC. Site: TCGAACATCTGTGCGA at -45 (score 5.3). Genes: uvrA (Jden_1251): Excinuclease ABC, subunit A; uvrC (Jden_1252): Excinuclease ABC, subunit C.

Biological process: SOS response
Effector: DNA damage
Regulator family: LexA
Regulator locus tag: Jden_1054
Regulog: LexA - Micrococcineae
